methylaspartate cycle (BRENDA pathway; reactions matched in BKMS-react)

1. ATP + propanoyl-CoA + HCO3- + H+ = ADP + phosphate + (S)-methylmalonyl-CoA
   enzyme: acetyl-CoA carboxylase (EC 6.4.1.2) [Homo sapiens ACACA, ACACB; Mus musculus Acaca, Acacb; Saccharomyces cerevisiae S288C ACC1, HFA1; Arabidopsis thaliana ACC1, ACC2]; propionyl-CoA carboxylase (EC 6.4.1.3) [Homo sapiens PCCA, PCCB; Mus musculus Pcca, Pccb; Bacillus subtilis subsp. subtilis str. 168 yqjD]
   note: possibly two-step reaction (similar to R00742 or R04385+R04386); natural substrates
   ids: KEGG R01859; MetaCyc PROPIONYL-COA-CARBOXY-RXN; SABIO-RK 1929; BRENDA BR155
2. (R)-methylmalonyl-CoA = (S)-methylmalonyl-CoA
   enzyme: methylmalonyl-CoA epimerase (EC 5.1.99.1) [Homo sapiens MCEE; Mus musculus Mcee]
   note: natural substrates
   ids: KEGG R02765; MetaCyc METHYLMALONYL-COA-EPIM-RXN; SABIO-RK 2642; BRENDA BR204,BS970
3. (R)-methylmalonyl-CoA = succinyl-CoA
   enzyme: methylmalonyl-CoA mutase (EC 5.4.99.2) [Homo sapiens MMUT; Mus musculus Mmut; Escherichia coli K-12 scpA]; ethylmalonyl-CoA mutase (EC 5.4.99.63); 2-hydroxyisobutanoyl-CoA mutase (EC 5.4.99.64)
   note: natural substrates
   ids: KEGG R00833; MetaCyc METHYLMALONYL-COA-MUT-RXN; SABIO-RK 10453,1174; BRENDA BR249,BS380077,BS390473
4. L-threo-3-methylaspartate = L-glutamate
   enzyme: methylaspartate mutase (EC 5.4.99.1)
   note: natural substrates
   ids: KEGG R00262; MetaCyc METHYLASPARTATE-MUTASE-RXN; SABIO-RK 767; BRENDA BR33
5. L-threo-3-methylaspartate = mesaconate + NH3
   enzyme: methylaspartate ammonia-lyase (EC 4.3.1.2)
   note: natural substrates
   ids: KEGG R03696; MetaCyc METHYLASPARTATE-AMMONIA-LYASE-RXN; BRENDA BR487
6. (S)-malyl-CoA = acetyl-CoA + glyoxylate
   enzyme: malyl-CoA lyase (EC 4.1.3.24)
   note: natural substrates
   ids: KEGG R00473; MetaCyc MALYL-COA-LYASE-RXN; SABIO-RK 905; BRENDA BR3371,BS444081
7. (S)-malyl-CoA + H2O = (S)-malate + CoA
   enzyme: (3S)-malyl-CoA thioesterase (EC 3.1.2.30) [Homo sapiens CLYBL; Mus musculus Clybl]
   note: natural substrates
   ids: MetaCyc RXN-14937; SABIO-RK 15625,15660; BRENDA BR50984
8. (2R,3S)-2-methylmalyl-CoA = propanoyl-CoA + glyoxylate
   enzyme: malyl-CoA lyase (EC 4.1.3.24)
   note: natural substrates
   ids: KEGG R00934; MetaCyc RXN-8961; SABIO-RK 1252; BRENDA BR50832
9. (2R,3S)-2-methylmalyl-CoA = 2-methylfumaryl-CoA + H2O
   enzyme: 2-methylfumaryl-CoA hydratase (EC 4.2.1.148); 3-methylfumaryl-CoA hydratase (EC 4.2.1.153)
   note: natural substrates
   ids: KEGG R05076; MetaCyc RXN-8960; BRENDA BR51001
10. isocitrate + NADP+ = 2-oxoglutarate + CO2 + NADPH + H+
   enzyme: isocitrate dehydrogenase (NAD+) (EC 1.1.1.41) [Homo sapiens IDH3A; Mus musculus Idh3a; Saccharomyces cerevisiae S288C IDH1, IDH2; Arabidopsis thaliana IDH5, IDH6]; isocitrate dehydrogenase (NADP+) (EC 1.1.1.42) [Homo sapiens IDH1, IDH2; Mus musculus Idh1, Idh2; Saccharomyces cerevisiae S288C IDP2, IDP3, IDP1; Escherichia coli K-12 icd; Arabidopsis thaliana CICDH, At5g14590, ICDH; Bacillus subtilis subsp. subtilis str. 168 icd]; homoisocitrate dehydrogenase (EC 1.1.1.87) [Saccharomyces cerevisiae S288C LYS12]
   note: two-step reaction (see R01899+R00268); natural substrates
   ids: KEGG R00267; SABIO-RK 269; BRENDA BR29305
11. succinate + a quinone = fumarate + a quinol
   enzyme: succinate dehydrogenase (EC 1.3.5.1) [Homo sapiens SDHA, SDHB; Mus musculus Sdha, Sdhb; Saccharomyces cerevisiae S288C SDH1, SDH2, YJL045W; Escherichia coli K-12 frdA, frdB, sdhA, sdhB; Arabidopsis thaliana SDH1-1, SDH1-2, SDH2-1, SDH2-2, SDH2-3; Bacillus subtilis subsp. subtilis str. 168 sdhA, sdhB]
   note: electron transport complex II; natural substrates, multi-step reaction
   ids: KEGG R02164; BRENDA BR49374
12. mesaconate + succinyl-CoA = 2-methylfumaryl-CoA + succinate
   enzyme: succinyl-CoA:mesaconate CoA transferase (EC 2.8.3.26)
   note: natural substrates
   ids: MetaCyc RXN-12168; BRENDA BR52650
13. acetyl-CoA + H2O + oxaloacetate = citrate + CoA
   enzyme: citrate (Si)-synthase (EC 2.3.3.1) [Homo sapiens CS; Mus musculus Cs; Saccharomyces cerevisiae S288C CIT1, CIT3]; homocitrate synthase (EC 2.3.3.14) [Saccharomyces cerevisiae S288C LYS20, LYS21]; citrate synthase (unknown stereospecificity) (EC 2.3.3.16) [Saccharomyces cerevisiae S288C CIT2; Escherichia coli K-12 gltA, prpC; Arabidopsis thaliana CSY1, CSY2, CSY3, CSY4, CSY5; Bacillus subtilis subsp. subtilis str. 168 citZ, citA, mmgD]; citrate (Re)-synthase (EC 2.3.3.3)
   note: (pro-S)-carboxymethyl-forming (ec 2.3.3.1)   (pro-R)-carboxymethyl-forming (ec 2.3.3.3)   unknown stereospecificity (ec 2.3.3.16); The mammalian citrate synthase is located solely in the mitochondrial matrix. Citrate enters the mitochondrial matrix to react with the enzyme. Experiments done in rat liver indicate that this reaction is physiologically irreversible |CITS: [7060582]|. The reaction occurs in peroxisome in fungi |CITS: [1897942]| and plants |CITS: [15923350]| and in bacterial cytosol |CITS: [4211224]|.; natural substrates
   ids: KEGG R00351; MetaCyc CITSYN-RXN; SABIO-RK 267; BRENDA BR44118
14. (S)-malate + NAD+ = oxaloacetate + NADH + H+
   enzyme: L-lactate dehydrogenase (EC 1.1.1.27) [Homo sapiens LDHAL6A, LDHAL6B, LDHA, LDHB, LDHC; Mus musculus Ldha, Ldhb, Ldhc; Bacillus subtilis subsp. subtilis str. 168 ldh]; D-lactate dehydrogenase (EC 1.1.1.28) [Escherichia coli K-12 ldhA]; malate dehydrogenase [NAD(P)+] (EC 1.1.1.299); L-2-hydroxycarboxylate dehydrogenase (NAD+) (EC 1.1.1.337); malate dehydrogenase (EC 1.1.1.37) [Homo sapiens MDH1, MDH2, PHGDH; Mus musculus Mdh1, Mdh2; Saccharomyces cerevisiae S288C MDH2, MDH1, MDH3; Escherichia coli K-12 mdh; Arabidopsis thaliana MDH1, MDH2, MDH3, At1g53240, At3g15020, At3g47520, PMDH1, PMDH2; Bacillus subtilis subsp. subtilis str. 168 mdh]; L-2-hydroxycarboxylate dehydrogenase [NAD(P)+] (EC 1.1.1.375); malate dehydrogenase (oxaloacetate-decarboxylating) (EC 1.1.1.38) [Homo sapiens ME2; Mus musculus Me2; Saccharomyces cerevisiae S288C MAE1; Escherichia coli K-12 maeA; Bacillus subtilis subsp. subtilis str. 168 mleA, maeA, malS]; hydroxypyruvate reductase (EC 1.1.1.81) [Homo sapiens GRHPR; Mus musculus Grhpr; Saccharomyces cerevisiae S288C GOR1; Escherichia coli K-12 ghrA, ghrB; Arabidopsis thaliana HPR2, HPR3]; malate dehydrogenase (NADP+) (EC 1.1.1.82) [Arabidopsis thaliana At5g58330]; 3-isopropylmalate dehydrogenase (EC 1.1.1.85) [Saccharomyces cerevisiae S288C LEU2; Escherichia coli K-12 leuB; Arabidopsis thaliana IMDH1, IMDH2, IMDH3; Bacillus subtilis subsp. subtilis str. 168 leuB]; phosphoglycerate dehydrogenase (EC 1.1.1.95) [Homo sapiens PHGDH; Mus musculus Phgdh; Saccharomyces cerevisiae S288C SER33, SER3; Escherichia coli K-12 serA; Arabidopsis thaliana PGDH1, PGDH2, PGDH3; Bacillus subtilis subsp. subtilis str. 168 serA]; diiodophenylpyruvate reductase (EC 1.1.1.96)
   note: natural substrates
   ids: KEGG R00342; MetaCyc MALATE-DEH-RXN,RXN-10813_WOP; SABIO-RK 113; BRENDA BR29300,BS188027
15. (S)-malate = fumarate + H2O
   enzyme: fumarate hydratase (EC 4.2.1.2) [Homo sapiens FH; Mus musculus Fh; Saccharomyces cerevisiae S288C FUM1; Escherichia coli K-12 fumA, fumB, fumC, fumD, fumE; Arabidopsis thaliana FUM1, FUM2; Bacillus subtilis subsp. subtilis str. 168 fumC]; (S)-2-methylmalate dehydratase (EC 4.2.1.34)
   note: natural substrates
   ids: KEGG R01082; MetaCyc FUMHYDR-RXN; SABIO-RK 256; BRENDA BR3389
16. ATP + succinate + CoA = ADP + phosphate + succinyl-CoA
   enzyme: acetate-CoA ligase (ADP-forming) (EC 6.2.1.13); succinate-CoA ligase (GDP-forming) (EC 6.2.1.4) [Homo sapiens SUCLG1, SUCLG2; Mus musculus Suclg1, Suclg2]; succinate-CoA ligase (ADP-forming) (EC 6.2.1.5) [Homo sapiens SUCLG1, SUCLA2; Mus musculus Suclg1, Sucla2; Saccharomyces cerevisiae S288C LSC1, LSC2; Escherichia coli K-12 sucC, sucD; Arabidopsis thaliana At5g08300, At5g23250, At2g20420; Bacillus subtilis subsp. subtilis str. 168 sucC, sucD]
   note: natural substrates
   ids: KEGG R00405; MetaCyc SUCCCOASYN-RXN; SABIO-RK 260; BRENDA BR88
17. citrate = cis-aconitate + H2O
   enzyme: 2-methylcitrate dehydratase (2-methyl-trans-aconitate forming) (EC 4.2.1.117); aconitate hydratase (EC 4.2.1.3) [Homo sapiens ACO1, ACO2; Mus musculus Aco1, Aco2; Saccharomyces cerevisiae S288C ACO1; Escherichia coli K-12 acnA, acnB, prpD; Arabidopsis thaliana ACO1, ACO2, ACO3; Bacillus subtilis subsp. subtilis str. 168 citB]; no enzyme assigned
   note: natural substrates
   ids: KEGG R01325; MetaCyc ACONITATEDEHYDR-RXN; SABIO-RK 268; BRENDA BR419
Gene names in square brackets are Swiss-Prot proteins with that EC number.